Cholesterol precursors and facial clefting
Cholesterol precursors and facial clefting. Forbes D. Porter. J Clin Invest. 2006 Sep 1;116(9):2322-2325. PMC1555658, F2

When cholesterol levels are sufficient, Insig proteins regulate cholesterol synthesis by preventing the activation of SREBPs and promoting the degradation of HMG-CoA reductase (left). Cholesterol synthesis becomes dysregulated in Insig-DKO embryos (right). Even when cholesterol levels are elevated, activated SREBPs continue to promote the transcription of cholesterol synthetic genes, and HMG-CoA reductase activity remains high. This results in an accumulation of sterol precursors. The Shh signaling pathway is sensitive to perturbation of cholesterol homeostasis. In the signaling cell (left), Shh protein is modified by the addition of cholesterol. In the responding cell (right), Ptch maintains Smo in an inactive state (SmoI), perhaps by preventing sterol binding. Shh binding to Ptch relieves this inhibition. Activation of Smo (SmoA) promotes transcription of Shh-responsive genes through the Gli family of transcription factors. Adequate cholesterol or oxysterol levels appear to be necessary for Smo activation. Accumulating sterol precursors in the Insig-DKO embryos could, perhaps via a direct interaction with Smo, alter Shh signaling and underlie the genesis of facial clefting reported by Engelking et al. in Insig-DKO mice (). GliI, inactive Gli; GliA, activated Gli.

Candidate Homo sapiens genes, from OCR of the figure and alias matching: SMO, SHH, SCAP
Candidate Mus musculus genes, from OCR of the figure and alias matching: Smo, Shh, Scap
